Organism: Shouchella clausii (strain KSM-K16) (Alkalihalobacillus clausii)

Sub-pathway: deamido-NAD(+) from nicotinate D-ribonucleotide
Step 1 of 1: Probable nicotinate-nucleotide adenylyltransferase, gene nadD (ABC1640), UniProt Q5WHI0, EC 2.7.7.18
  nicotinate beta-D-ribonucleotide + ATP + H(+) = deamido-NAD(+) + diphosphate [RHEA:22860]
  Evidence for the pathway: by sequence model

Sub-pathway: quinolinate from L-kynurenine
Step 2 of 3: Kynureninase, gene kynU (ABC0651), UniProt Q5WKB5, EC 3.7.1.3
  L-kynurenine + H2O = anthranilate + L-alanine + H(+) [RHEA:16813]
  3-hydroxy-L-kynurenine + H2O = 3-hydroxyanthranilate + L-alanine + H(+) [RHEA:25143]
  Cofactors: pyridoxal 5'-phosphate
  Evidence for the pathway: by sequence model

Sub-pathway: quinolinate from iminoaspartate
Step 1 of 1: Quinolinate synthase, gene nadA (ABC1549), UniProt Q5WHS1, EC 2.5.1.72
  iminosuccinate + dihydroxyacetone phosphate => quinolinate + phosphate + 2 H2O + H(+) [RHEA:25888]
  Cofactors: [4Fe-4S] cluster
  Location: Cytoplasm
  Function: Catalyzes the condensation of iminoaspartate with dihydroxyacetone phosphate to form quinolinate.
  Evidence for the pathway: by sequence model

Pathway: NAD(+) biosynthesis (cofactor biosynthesis) in Shouchella clausii (strain KSM-K16) (Alkalihalobacillus clausii).
